PNRC1: pathway-derived functional interactions
Reactome functional interaction network. Organism: Homo sapiens.

PNRC1 is acted on by [expression control] AR, ESR1, ESR2, RARA, RARB, RARG.